A logical model


Species
- FASL: levels 0-1; fixed. Note that TNF but not Fas-induced apoptosis leads to RIP1-mediated NFkB activation (Ting et al. EMBO J. 1996). pubmed: 12485619 Also, CD95 (= Fas, Apo-1) can trigger both survival and death. Wajant et al, Growth factor reviews 2003 When apoptosis in blocked, activation of NFkB pathway via Fas can be as strong as TNF induced NFkB activation. pubmed: 8947041 Kreuz et al. JCB 2004 "With the exception of necrosis induction, caspase-8 is necessary for all other Fas signaling events" For activation of NF-kB, the enzymatic activity of caspase-8 is not needed. pubmed: 15289496 Matsumara et al. JCB 200
- TNF: levels 0-1. PMID: 9529147 The death domain kinase RIP mediates the TNF-induced NF-kappaB signal TNF but not Fas-induced apoptosis leads to RIP1-mediated NFkB activation (Ting et al. EMBO J. 1996 15: 6189-6196). PMID: 16469705 The proinflammatory cytokine tumor necrosis factor (TNF) alpha signals both cell survival and death. 11121439 Matsumara et al. JCB 2000 Genotoxic agents that cause apoptosis also cause necrosis in several cell lines when the apoptotic process is inhibited by caspase inhibitors (Lemaire et al. 1998) PMID: 14668343 Vanden Berghe e al, JBC 2004 "TNFR1-induced necrosis can occur independ
- TNFR: levels 0-1. TNFR1, TRADD and TRAF2 are implicitely included in the complex which, with RIP1, corresponds to complex I Rangamani et al. Biotechnol Bioeng. 2007 Formation of this complex within 30 min pubmed: 17171720
- DISC_TNF: levels 0-1. Rangamani et al. Biotechnol Bioeng. 2007 ComplexII is composed of TRADD, TRAF2, FADD and caspase-8 but not TNFR1 (Micheau and Tschopp, 2003) Formation of this complex within 60 min (follows complexI) pubmed: 17171720 Micheau O, Tschopp J. Cell 2003 When NF-B is activated by complex I, complex II harbors the caspase-8 inhibitor FLIPL and the cell survives pubmed: 12887920
- DISC_FAS: levels 0-1. procaspase8 is also called FLICE
- FADD: levels 0-1; fixed. Kreuz et al. JCB 2004 "With the exception of necrosis induction, caspase-8 is necessary for all other Fas signaling events" For activation of NF-kB, the enzymatic activity of caspase-8 is not needed. pubmed: 15289496 Denecker et al. Cell Mol Life Sci. 2001 "Enforced oligomerization of FADD in Jurkat cells, pre-treated with zVAD-fmk or deficient for procaspase-8, has been demonstrated to result in necrotic cell death, whereas the same FADD construct induced apoptosis in wild-type Jurkat cells" + "The bifurcation between apoptotic and necrotic signaling, at least during TNF-induced necrosis of L
- RIP1: levels 0-1. In TNF stimulated cells, RIP1 translocates to mitochondria, suggesting a role in this DD kinase in the displacement of CypD from ANT. The direct consequence is enhanced production of ROS and diminished ATP production. Lamkanfi M et al. Cell death Differ 2007 cFLIP is cleaved by casp8 and recruits TRAF2 and RIP1 to induce NF-kB activation. pubmed: 17053807 Festjens N et al, Cell Death Differ 2007 RIP1, a kinase on the crossroads of a cell's decision to live or die. pubmed: 17301840 Kelliher, Immunity 1998 The death domain kinase RIP mediates the TNF-induced NF-kappaB signal pubmed: 9529147 Lin
- RIP1ub: levels 0-1. Festjens, N. Cell Death Differ 14, 400-410(2007). RIP1 polyubiquitinated within complex I recruits member of the IKK complex NEMO upstream of NF-kB activation Lee, T.H. J Biol Chem 279, 33185-91(2004). The kinase activity of Rip1 is not required for tumor necrosis factor-alpha-induced IKK activation
- RIP1K: levels 0-1. RIP1K corresponds to the kinase activity of RIP1 PMID: 11101870 Holler et al. "Fas triggers an alternative, caspase-8-independent cell death pathway using the kinase RIP as effector molecule." "Unlike the role of RIP1 in recruitment of IKK-complex to the TNFR, which leads to the activation of NFkB, the kinase activity of RIP has death-promoting activity that is indispensable." Festjens, N. Cell Death Differ 14, 400-410(2007). RIP1 polyubiquitinated within complex I recruits member of the IKK complex NEMO upstream of NF-kB activation Lee, T.H. J Biol Chem 279, 33185-91(2004). The kinase activit
- IKK: levels 0-1. List of all target genes of NFkB at: http://people.bu.edu/gilmore/nf-kb/target/index.html#regu Kelliher et al. Immunity, 1998 The death domain kinase RIP mediates the TNF-induced NF-kappaB signal pubmed: 9529147 Ting et al. EMBO J. 1996 TNF but not Fas-induced apoptosis leads to RIP1-mediated NFkB activation Wajant, JCB 2000 "overexpression of cellular FLICE inhibitory protein (cFLIP) inhibited death receptor-induced NF-kappa B activation. Thus, a novel functional role of cFLIP as a negative regulator of gene induction by death receptors became apparent. " "Overexpression of FLIPL inhibits dea
- NFKB1: levels 0-1. Luo JL, Kamata H, Karin M. 2005 NF-kB can also prevent programmed necrosis by inducing genes encoding antioxidant proteins pubmed: 16200195 Morgan et al. 2008 TNF induced NFkB activation can reduce ROS levels via increased expression of the antioxidant proteins FHC and MnSOD pubmed: 18301379
- CASP8: levels 0-1. Activated by complex II Lamkanfi et al. Cell Death Differ, 2007 When casp8 is activated, it cleaves cFLIP (Not included in the graph) Caspase-8 is activated within the DISC pubmed: 17053807 Chen and Wang, Apoptosis 2002 Fas assembles the DISC, formed by FADD, Casp8 and 10. pubmed: 12101390 Medema, J.P. EMBO J 16, 2794-804(1997). Upon Fas engagement, CASP8 is recruited to the DISC through interaction with FADD, which leads to its activation by proteolytic cleavage
- BAX: levels 0-1. Bax and Bak oligomerize and are inserted into the OMM. Ow et al, Nature 2008 Truncated Bid (tBid) induces the oligomerization of Bax and Bak and the formation of pores that permits the release of proteins in the cytosol. (implied in the arrow CASP8 => Bax) pubmed: 18568041 Wei et al, Science 2001 "Proapoptotic BAX and BAK: a requisite gateway to mitochondrial dysfunction and death." pubmed: 11326099 Orrenius et al, Annual Review of pharmacology and toxicology, 2007 Bcl-2, Bcl_XL, Mcl-1 and Bcl-w prevent the oligomerization of Bax and Bak. pubmed: 17029566 Karin et al, Nature Immunol. 2002 Half
- BCL2: levels 0-1. Localized to the mitochondrial outer membrane Transcriptional regulation of bcl-2 by nuclear factor kappa B Also a transcription factor of Bcl_XL pubmed: 11704864
- ROS: levels 0-1. Morgan, Cell Res, 2008 "The mechanism of superoxide generation further establishes RIP1 as the central molecule in ROS production and cell death initiated by TNF and other death receptors." pubmed: 18301379 Leist, Nat. Rev. Mol. Cell Biol. 2001 "RIP1 initiates caspase-independent necrosis pathway mediated by the formation of ROS". pubmed: 11483992 Cai et Jones, J Biol Chem, 1998 ROS can be generated by: - inhibition of electron transfer - accumulation of reducing equivalents in the middle portion of the electron transport chain - direct one-electron transfer to 02 to produce superoxide pubmed:
- ATP: levels 0-1. Gogvadze et al, Curr Protoc cell Biol, 2003 Cancer cells produce most of their ATP through glycolysis pubmed: 18228423 Matsumara et al, JBC 2000 loss of {Delta}{Psi}m would reduce the cellular ATP level, which may lead to necrotic cell death (Eguchi et al. 1997 Down; Leist et al. 1997
- MPT: levels 0-1. This corresponds to the permeabilization of apoptotic mitochondria. MPT=0 : normal and sane case MPT = 1: - Mitochondria responsive to death signals and leading to apoptotic situation - when signals are too high or cellular conditions not "proper" for apoptosis, then necrosis.
- MOMP: levels 0-1
- SMAC: levels 0-1. IAP1 et IAP2 SMAC promotes the autoubiquitination and degradation of the IAP. Varfolomeev E, Goncharov T, Fedorova AV, Dynek JN, Zobel K, Deshayes K, Fairbrother WJ, Vucic D. JBC 2008 pubmed: 18621737 Du, C. Cell 102, 33-42(2000). Smac/DIABLO is released during MPT in the cytosol, where it inactivates caspase inhibitor XIAP
- cIAP: levels 0-1. IAP= IAP1 + IAP2 pubmed: 18621737 Varfolomeev E, Goncharov T, Fedorova AV, Dynek JN, Zobel K, Deshayes K, Fairbrother WJ, Vucic D. JBC 2008 IAP is adding a lysine 63 ubiquitin on RIP1 Activation effect => subject of controversy pubmed: 18621737 Varfolomeev E, Goncharov T, Fedorova AV, Dynek JN, Zobel K, Deshayes K, Fairbrother WJ, Vucic D. JBC 2008
- Cyt_c: levels 0-1. Cyt_c represents the release of cytochrome c from the mitochondria. Ow YP, Green DR, Hao Z, Mak TW. Nat Rev Mol Cell Biol. 2008 Cyt c is localized in the mitochondrial intermembrane space and is part of the mitochondrial electron transport chain . pubmed: 18568041 Karin M, Lin A. Nat Immunol. 2002 Cytochrome c is released when cardiolipin, to which it is attached, is oxidized pubmed: 11875461
- XIAP: levels 0-1
- apoptosome: levels 0-1. XIAP inhibits caspase-9 which is a composant of the apoptosome complex
- CASP3: levels 0-1. Wajant et al, Growth factor reviews 2003 Caspase 3 is capable of activating caspase-8 outside the DISC pubmed: 12485619 Caspase 3 cleaves members of the NFkB pathway
- cFLIP: levels 0-1. Micheau, Mol. Cell Biol. 2001 NF-kappaB signals induce the expression of c-FLIP pubmed: 11463813 Lamkanfi, Cell Death Differ, 2007 cFLIP modulates casp8 activation. In the absence of cFLIP, casp8 is released from the DISC and fully activated. Low concentrations of cFLIP: casp8 binds with cFLIP and limited casp8 is activated => eithrt NFkB or apoptosis is activated. High concentrations of cFLIP: procasp8 cannot be recruited and NFkB is activated. NOTE: cFLIP is cleaved and activated by casp8 (residual casp8 at low concentrations of casp8 are enough to activate cFLIP). How to do that in discrete
- mROS: levels 0-1
- mcIAP: levels 0-1
- mXIAP: levels 0-1
- NonACD: levels 0-1. ROS affects tyrosine phosphatases. ROS affects the activity of proteins from the MAPK, p38 and JNK pathways. Wajant et al, growth Factor reviews 2003. Fas-induced necrosis requires the adaptator protein FADD and the Fas-interacting serine/threonine kinase RIP, whereas caspase-8 seems to be dispensible pubmed: 12485619 Wajant et al. Cell death Diff, 2003 ROS production causes DNA damage which leads to the activation of PARP-1. Excessive action of PARP-1 uses a lot of ATP which leads to ATP depletion. pubmed: 12655295
- Apoptosis: levels 0-1
- Survival: levels 0-1
- DIVISION: levels 0-1
- DEATH: levels 0-1

Logical rules
- TNF: level 1 if TNF = 0 and NFKB1 = 1 or TNF = 1; otherwise 0
   inputs: TNF (activates), NFKB1 (activates)
- TNFR: level 1 if TNF = 1; otherwise 0
   inputs: TNF (activates)
- DISC_TNF: level 1 if TNFR = 1 and FADD = 1; otherwise 0
   inputs: TNFR (activates), FADD (activates)
- DISC_FAS: level 1 if FASL = 1 and FADD = 1; otherwise 0
   inputs: FASL (activates), FADD (activates)
- RIP1: level 1 if TNFR = 0 and DISC_FAS = 1 and CASP8 = 0 or TNFR = 1 and CASP8 = 0; otherwise 0
   inputs: TNFR (activates), DISC_FAS (activates), CASP8 (inhibits)
- RIP1ub: level 1 if RIP1 = 1 and cIAP = 1; otherwise 0
   inputs: RIP1 (activates), cIAP (activates)
- RIP1K: level 1 if RIP1 = 1; otherwise 0
   inputs: RIP1 (activates)
- IKK: level 1 if RIP1ub = 1; otherwise 0
   inputs: RIP1ub (activates)
- NFKB1: level 1 if IKK = 1 and CASP3 = 0; otherwise 0
   inputs: IKK (activates), CASP3 (inhibits)
- CASP8: level 1 if DISC_TNF = 0 and DISC_FAS = 0 and CASP3 = 1 and cFLIP = 0 or DISC_TNF = 0 and DISC_FAS = 1 and cFLIP = 0 or DISC_TNF = 1 and cFLIP = 0; otherwise 0
   inputs: DISC_TNF (activates), DISC_FAS (activates), CASP3 (activates), cFLIP (inhibits)
- BAX: level 1 if CASP8 = 1 and BCL2 = 0; otherwise 0
   inputs: CASP8 (activates), BCL2 (inhibits)
- BCL2: level 1 if NFKB1 = 1; otherwise 0
   inputs: NFKB1 (activates)
- ROS: level 1 if RIP1K = 0 and MPT = 1 and mROS = 1 or RIP1K = 1 and mROS = 1; otherwise 0
   inputs: RIP1K (activates), MPT (activates), mROS (activates)
- ATP: level 1 if MPT = 0; otherwise 0
   inputs: MPT (inhibits)
- MPT: level 1 if BCL2 = 0 and ROS = 1; otherwise 0
   inputs: BCL2 (inhibits), ROS (activates)
- MOMP: level 1 if BAX = 0 and MPT = 1 or BAX = 1; otherwise 0
   inputs: BAX (activates), MPT (activates)
- SMAC: level 1 if MOMP = 1; otherwise 0
   inputs: MOMP (activates)
- cIAP: level 1 if SMAC = 0 and mcIAP = 1; otherwise 0
   inputs: SMAC (inhibits), mcIAP (activates)
- Cyt_c: level 1 if MOMP = 1; otherwise 0
   inputs: MOMP (activates)
- XIAP: level 1 if SMAC = 0 and mXIAP = 1; otherwise 0
   inputs: SMAC (inhibits), mXIAP (activates)
- apoptosome: level 1 if ATP = 1 and Cyt_c = 1 and XIAP = 0; otherwise 0
   inputs: ATP (activates), Cyt_c (activates), XIAP (inhibits)
- CASP3: level 1 if XIAP = 0 and apoptosome = 1; otherwise 0
   inputs: XIAP (inhibits), apoptosome (activates)
- cFLIP: level 1 if NFKB1 = 1; otherwise 0
   inputs: NFKB1 (activates)
- mROS: level 1 if NFKB1 = 0; otherwise 0
   inputs: NFKB1 (inhibits)
- mcIAP: level 1 if NFKB1 = 1; otherwise 0
   inputs: NFKB1 (activates)
- mXIAP: level 1 if NFKB1 = 1; otherwise 0
   inputs: NFKB1 (activates)
- NonACD: level 1 if ATP = 0; otherwise 0
   inputs: ATP (inhibits)
- Apoptosis: level 1 if CASP3 = 1; otherwise 0
   inputs: CASP3 (activates)
- Survival: level 1 if NFKB1 = 1; otherwise 0
   inputs: NFKB1 (activates)
- DIVISION: level 1 if Survival = 1; otherwise 0
   inputs: Survival (activates)
- DEATH: level 1 if NonACD = 0 and Apoptosis = 1 or NonACD = 1; otherwise 0
   inputs: NonACD (activates), Apoptosis (activates)

This is Cell fate multiscale (SBML model, repository sybila/biodivine-boolean-models).



The model presented here is an update of the model of cell fate decision process published in 2010 (Calzone et al). - a feedback loop from NFkB to TNF was added - new nodes representing the mRNA of some entities (or groups of proteins) have been added: mXIAP, mcIAP, and mROS.
For simulation of the population dynamics using UpPMaBoSS, we have added two extra node "DIVISION" and "DEATH".